Candidate Homo sapiens genes, from OCR of the figure and alias matching: NFKB1, RELA, SYT1, GORASP1, WNK1, STAT3, CD274, PDCD1, RPL17

Caption: In the tumor microenvironment of nasopharyngeal carcinoma, endothelial cells exhibit activation of both NF-κB and JAK-STAT signaling pathways in response to "tumor cell-derived signals". This activation triggers phosphorylation and nuclear translocation of P65 and STAT3 in endothelial cells, resulting in the upregulation of PD-L1 expression. The interaction between upregulated PD-L1 and PD-1 on circulating T cells within the vasculature initiates immunosuppressive signaling, consequently impairing T cell-mediated cytotoxicity. This cascade of events ultimately facilitates immune evasion and tumor progression
Paper: Tumor vascular endothelial cells promote immune escape by upregulating PD-L1 expression via crosstalk between NF-κB and STAT3 signaling pathways in nasopharyngeal carcinoma. Yan Wang, et al. Cell Death Dis. 2025 Dec;16(1). PMC11861260, F6
Pathway figure: Schematic depicting the interaction between VECs and T cells and tumor cells in the tumor microenvironment of NPC
